Pathway figure: Master regulator miRNA of oncogenic and tumor suppressor
Paper: Oncoviruses and Pathogenic MicroRNAs in Humans. Yoichi Robertus Fujii. Open Virol J. 2009;3:37-51. PMC2778015, F3
Candidate Homo sapiens genes, from OCR of the figure and alias matching: BCL2, CDC25A, CCNE1, AATF, ATM, MDM2, TP53INP1

Caption: Master regulator miRNA of oncogenic and tumor suppressor. (a) The tumor suppressor has two pathways, RB and p53 pathway. The miR-16 family regulates the cell cycle G1/S by modulating CDK4/6-Cyclin D1/D2/D3 and CDK2-Cyclin E1/E2 complexes. Two complexes are related to RB phosphorylation, and the phosphorylated RB is released from E2F. Thus the activated E2F drives infinitive transcription from G1 into S. Another player in carcinogenesis is CDKN2A, which encodes p16INK4A and p14ARF. The former is transcribed from exons 1α, 2 and 3, and the latter is from exon 1β, 2 and 3 with different reading frames of the CDKN2A gene. p16 inhibits the CDK4/6-Cyclin D complex and p14 mediates G1 arrest by destabilizing the MDM2 protein. The MDM2 oncogene induces many sarcomas by binding to p53 (TP53). Therefore, p14 maintains the level of p53. p53 phosphorylated by ATM inhibits CDK2/Cyclin E complex via p21WAP/CIP activation with p27KIP. The main mechanism of tumor suppression is intervention by CDK4/6-Cyclin D and CDK2-Cyclin E. miR-16 can induce apoptosis by suppression of Bcl2. Thus, the miR-16 family plays an important role for tumor suppression. Although viral oncoproteins, such as adenovirus E1A, SV40 T antigen, as well as human papillomavirus E7, bind RB, the HIV-1 viral MIRH-1 was recently shown to suppress AATF which inhibits E2F activation by association with RB. Therefore, oncoviral MIRH1 may be tumorigenic. (b) Cell cycle transcription by E2F is also modulated by a c-myc-regulated miRNA cluster miR-17-92 [138]. In the upper part of the figure showing the miR-17-92 cluster, the large box represents the pre-miRNA and the small box shows the mature miRNA. MYC (c-myc) promotes the transcription of both miR-17-92 and E2F by binding at the cacgtg site on the miR-17-92 gene and the E2F promoter. miR-17-5p and miR-20a downregulate E2F gene expression. miR-17-92 results in the inhibition of apoptosis via the p14ARF pathway. miR-155 oncogenic miRNA in oncoviral integration site BIC activates c-myc and inhibits p53 by inactivation of TP53INP1. In some cases, oncoviral integration upregulates miR-155 expression, but in other cases, oncoviral integration inhibits miR-17-92 expression. Thus, oncoviral integration is tumorigenic. However, no relation between integration site and miRNA genes has been reported. The primary cause of altered miRNA expression in cancer cells is still unaccounted for. While miR-125b-1 insertion into IGH locus has been found in acute lymphoblastic leukemia, if the oncovirus takes the resident miRNA as the MGE, the mobile miRNA may be able to alter the profiles of miRNA in infected cells. Subsequently, hidden oncoviral miRNAs may have an important role for tumorigenesis in the cells.
